Organism: Homo sapiens

Regulation collected from pathway and interaction resources:
TP53 (Cellular tumor antigen p53) induces transcription of [this gene product] [TransmiR; PMID 17656095, 17823410, 19221490, 20170545, 21205967, 22020437, 22844244, 26886852]
E2F1 (Transcription factor E2F1) induces transcription of [this gene product] [TransmiR; PMID 26704889]
FOXO3 (Forkhead box protein O3) induces transcription of [this gene product] [TransmiR; PMID 25578861]
SNAI1 (Zinc finger protein SNAI1) represses transcription of [this gene product] [TransmiR; PMID 22134354]
SP1 (Transcription factor Sp1) induces transcription of [this gene product] [TransmiR; PMID 22074923]
ZEB1 (Zinc finger E-box-binding homeobox 1) represses transcription of [this gene product] [TransmiR; PMID 22134354]

Target: hsa-miR-34c-5p
Identifier: MIMAT0000686